Organism: Homo sapiens

Complexes listed under this subunit:
LGALS7 x2 [PDB, hu.MAP2; PDB:4gal, PDB:7n57, PDB:7tro, PDB:7n4o, PDB:6vto, PDB:3zxf, PDB:5h9s, PDB:4y26]

Subunit: LGALS7B